Causal activity model. Organism: Danio rerio.

1. protein-arginine omega-N symmetric methyltransferase activity, enabled by prmt5 [PMID 31533925]
   input: ddx4 [PMID 31533925]
   part of: peptidyl-arginine methylation, to symmetrical-dimethyl arginine (input ddx4) [PMID 31533925]

2. protein-arginine omega-N symmetric methyltransferase activity, enabled by prmt5 [PMID 31533925]
   input: piwil2 [PMID 31533925]
   part of: peptidyl-arginine methylation, to symmetrical-dimethyl arginine (input piwil2) [PMID 31533925]

3. protein-arginine omega-N symmetric methyltransferase activity, enabled by prmt5 [PMID 31533925]

4. histone methyltransferase activity, enabled by prmt5 [PMID 31533925]

5. histone H4R3 methyltransferase activity, enabled by prmt5 [PMID 31533925]

Gene products: ddx4, piwil2, prmt5

Model: ZDB-PUB-190920-3 methylation; enabled by prmt5 Drer